polyprenol 
===========

SwissLipids class SLM:000782321.
Parent class: Prenol Lipids
Formula: (C5H8)nC10H18O
ChEBI: CHEBI:26199
Lipid structures in the class: 2